Transcription factor: GATA3 (GATA binding protein 3)
Species: Homo sapiens
Database: HTRIdb
Content: experimentally verified transcription factor binding to human genes, grouped by technique and paper

Chromatin Immunoprecipitation coupled with deep sequencing, PMID 21878914 (1174):
A4GALT ABCA1 ABCC1 ABCC5 ABI1 ABLIM3 ACKR3 ACOT4 ACOX3 ACP5 ACP6 ACSL1 ACSL3 ACVR1 ADAR ADCY6 ADD3 ADGRD1 ADM ADORA1 ADORA2B AFAP1L2 AGO2 AGR3 AHRR
AK4 AKAP1 AKAP5 AKNA AKTIP ALAD ALDH1A3 ALDH3A1 ALDH3B2 ALDH5A1 ALKBH3 AMD1 AMIGO1 AMIGO2 AMMECR1L AMOTL2 AMZ1 ANK3 ANKH ANKMY2 ANKRD16 ANKRD17 ANKRD2 ANKRD35 ANKRD50
ANKS1A ANXA13 ANXA3 ANXA4 AOPEP AP1B1 AP1G1 APCDD1 APLP2 APP APPL2 AQP11 AREG ARFGAP3 ARHGAP12 ARHGAP35 ARHGEF15 ARHGEF3 ARHGEF37 ARID1A ARIH1 ARL4A ARL6IP1 ARL6IP5 ARL8B
ARMH3 ARNT ARRDC4 ARSD ARSG ASAH1 ASB13 ASB16-AS1 ASB9 ASCC1 ASPNAT ATG14 ATG4A ATOSA ATP1B1 ATP2A3 ATP6V0A1 ATP6V1A ATP6V1B2 ATP6V1C2 ATP9A ATRIP ATXN2 AXIN1 B4GALT4
B4GALT7 BACE1 BAK1 BAMBI BASP1 BCAR3 BCDIN3D BCKDHB BCL2L1 BCL9L BDKRB1 BEX2 BIK BIRC3 BLNK BLVRB BMAL1 BMF BMP4 BNIP3 BPGM BPTF BRAP BRI3BP BTBD10
BTBD7 BTG1 BTG2 C14orf93 C1QTNF6 C2CD5 CA12 CA2 CA5B CAB39 CABLES1 CACNA1B CALCR CAMK1D CAMK2N1 CAPN5 CARD10 CAST CAT CAVIN1 CBFA2T2 CBFA2T3 CBLB CBX4 CCDC28A
CCDC6 CCDC83 CCDC86 CCM2L CCN2 CCN5 CCNG1 CCNG2 CD55 CDC42EP1 CDC42EP4 CDC45 CDC50A CDH1 CDH11 CDH26 CDH3 CDK11B CDK19 CDK6 CDYL CEACAM6 CELSR2 CEMIP2 CENPS
CEP76 CERK CERT1 CETN3 CFAP206 CFL2 CGGBP1 CGN CHAF1B CHCHD6 CHD3 CHIC2 CHMP3 CHP1 CHST15 CIART CISH CITED2 CITED4 CLDN5 CLIP2 CLMB CLMP CLN8 CLPP
CLPX CLSTN2 CLU CMTM7 CNOT11 CNOT6 COBL COBLL1 COL18A1 COL4A2 COL4A5 COL5A1 COMMD2 COP1 COPG2 COQ2 COQ5 CORO2A CPNE4 CPNE9 CRACDL CRADD CREBBP CRIM1 CRISPLD2
CRK CRKL CRY1 CRYBB2 CRYBG1 CSK CSTA CTDSP2 CTNNA1 CTNND1 CTNND2 CTR9 CTSV CUEDC1 CUL4B CYFIP1 CYFIP2 CYP1A1 CYP24A1 CYP27A1 CYP27B1 CYP4F11 DBI DCAF5 DCDC2B
DCP1B DCPH1 DDIAS DDX10 DDX39A DEGS2 DENND2C DEPDC1B DEPTOR DGKD DHCR7 DHRS4-AS1 DHX34 DLG3 DLL1 DNAJB1 DNAJC12 DNAJC15 DNM3 DNPEP DOK7 DOP1B DPY19L3 DROSHA DSP
DTL DUS2 DUSP10 DUSP11 DUSP5 DYNLT3 E2F2 E2F8 EAPP ECE2 EDN2 EEF1E1 EEF2K EEIG1 EFCAB14 EFEMP1 EFHD1 EFNA1 EFNB2 EGLN3 EGR3 EID2 EIF2AK1 EIF2AK3 EIF4B
EIF4EBP1 ELF2 ELF3 ELOVL2 ELOVL7 EMILIN3 ENC1 ENPP1 ENTPD4 ENTREP1 EPAS1 EPB41L2 EPB41L5 EPHA4 EPPK1 EPS15L1 EPS8 ERBB2 ERBB3 ERCC6L2-AS1 ERMAP ERMP1 ERRFI1 ESRP1 ESYT2
EXT1 F11R FABP5 FADS2 FAM107B FAM110B FAM110C FAM114A1 FAM120B FAM193A FAM222A FAM86C1P FAM8A1 FARSA FBN2 FBXL2 FBXO8 FBXW11 FCHO1 FCHO2 FGF13 FHL5 FJX1 FKBP4 FNBP1
FNBP1L FOLR3 FOS FOXA1 FOXA3 FOXC1 FOXJ3 FOXN3 FOXQ1 FRMD6 FSCN1 FTH1 FTO FUBP3 FUT4 FUT8 FXYD6 FZD2 FZD7 GAB2 GABBR2 GABRR2 GADD45A GADD45G GALC
GALNT11 GALNT12 GAPVD1 GAREM1 GARRE1 GASK1B GATA6 GBE1 GEMIN4 GEMIN5 GINM1 GINS2 GINS3 GLG1 GLTP GMCL1 GMEB1 GNB1 GNB1L GNPTAB GNS GOLPH3 GOLPH3L GPATCH8 GPC4
GPNMB GPR160 GPR37 GPR68 GPRASP2 GPSM2 GRAP2 GRB14 GREB1 GRHL2 GRHL3 GRTP1 GRWD1 GSR GSTM4 GTPBP3 H2AC6 H2BC8 HBA1 HBP1 HCK HCN4 HDAC11 HEATR5A HEBP1
HEBP2 HERC3 HERPUD2 HES1 HEY1 HEY2 HHAT HIBADH HIP1 HIPK1 HK2 HMCN1 HMG20A HMGB3 HMGCR HOXC10 HOXC13 HP1BP3 HPDL HPS3 HS3ST3A1 HSD17B11 HSPB8 HSPG2 ID1
ID2 ID3 ID4 IFI35 IGFBP3 IGFBP4 IGFL1 IGSF1 IL10RB IL13RA1 IL1R1 IL27RA ILRUN IMPA1 INAVA INPP5A IQGAP1 IRF2BPL IRF6 IRF8 IRX5 ISG20 ISOC2 ITFG1 ITGB6
JDP2 KAZN KCNF1 KCNJ3 KCNJ8 KCNK1 KCNK15 KCNK5 KCNK6 KCTD21 KCTD3 KDM3A KDM3B KDM4A KDM5B KDM6A KIAA0319L KIAA0513 KIAA1549 KIF1B KIF3B KIFBP KITLG KLC1 KLF3
KLF5 KLF6 KLHDC2 KPNA6 KRT13 KRT19 KYNU L1CAM LACTB LAMA5 LAMB2 LAMC1 LAMP2 LARP6 LATS2 LDAF1 LDLRAD4 LETMD1 LGALS8 LGI2 LHFPL2 LHX2 LHX4 LIMA1 LIMK2
LIN7A LIPH LITAF LMBR1 LMBRD1 LNPEP LNX1 LPIN2 LRBA LRP11 LRP8 LRRC42 LRSAM1 LSM14A LTBP1 LY6H LYN LYPD1 LYSMD3 MAB21L4 MAFB MAL2 MALAT1 MALL MAML1
MAN2A1 MAN2B2 MANEAL MANSC1 MAP2 MAP2K4 MAP3K5 MAP3K9 MAP4K3 MAP4K4 MAPK10 MAPK14 MAPKAPK3 MARCKS MARK2 MARVELD3 MASTL MATN2 MBOAT1 MCAT MCCC1 MCM10 MCRIP2 MCU ME1
MECP2 MEGF9 MEIS2 METTL18 METTL25 METTL8 MFHAS1 MGME1 MICAL2 MICU1 MID2 MIDEAS MISP MITD1 MKRN1 MLXIPL MMACHC MNMIP1 MON1A MORF4L1 MOSPD1 MPI MPST MPZL2 MREG
MRPL1 MRPL14 MRPS23 MRPS28 MSX2 MTCL1 MTUS1 MX1 MYB MYBL1 MYBL2 MYC MYD88 MYLIP MYO18A MYO1B MYO1E MYO5B MYO6 N4BP3 NAA40 NAB2 NADSYN1 NANOS3 NAT10
NBEA NBL1 NBR1 NCBP3 NCOA1 NCOA2 NCOA3 NCOA6 NDRG4 NDUFAF4 NEDD9 NELL2 NEO1 NFKBIZ NFRKB NHERF1 NHSL3 NIPSNAP2 NOL8 NPC2 NPNT NPTN NPY1R NR1D2 NR3C1
NRBP1 NRIP1 NRP1 NRROS NSUN5P2 NT5M NTAN1 NTHL1 NTN4 NTNG2 NUAK1 NUBPL NUDT4 NUFIP1 NUP35 NXN NXT1 OAS3 OAT ODAM OGA ORC3 OS9 OSBPL2 OSGIN1
OSR2 OTUD6B P2RY2 P3H4 PACSIN2 PADI3 PAFAH1B1 PAK2 PALLD PALS1 PAM PAN3 PAPSS1 PAQR8 PARN PARP4 PARP9 PAXIP1 PCDH10 PCDHA1 PCDHAC2 PCED1B PCOLCE2 PCSK2 PCTP
PCYOX1L PDCD6P1 PDLIM1 PDLIM5 PDSS1 PDSS2 PDZK1 PELP1 PGLYRP2 PGM5 PGR PHACTR2 PHF12 PHLPP1 PHYH PIAS1 PICALM PIGF PIGP PIK3C2B PIK3CB PIK3IP1 PIK3R1 PIK3R4 PIM1
PINX1 PIR PISD PITX1 PITX3 PKIB PKP1 PKP4 PLAC1 PLAC8 PLEC PLEKHA2 PLEKHA5 PLEKHA7 PLEKHF2 PLIN2 PLOD2 PLPP1 PLPP3 PLS1 PLXDC2 PMAIP1 PMEL PMP22 PNMA1
PNPLA8 PNPT1 POC5 PODXL2 POLE2 POLR1C POLR3GL POMZP3 PPAN PPIC PPIF PPL PPP1R15A PPP1R15B PPP1R2 PPP1R3C PPP3CA PPP4R3A PPT1 PRDM4 PRELID3A PRICKLE1 PRKAB2 PRKAR2B PRKCH
PRKCI PRM1 PRPS1 PRPSAP1 PRR5 PRR7 PRSS23 PSCA PSD3 PTBP3 PTDSS2 PTGER4 PTK6 PTP4A2 PTPN3 PTPN4 PTPRF PTPRJ PTPRT PUDP PUM1 PXDN PXN PXYLP1 PYGL
QNG1 QPCT RAB11A RAB11FIP4 RAB22A RAB31 RAB4A RAB9A RABGAP1 RAD21 RAI2 RALB RALBP1 RAMAC RAMP3 RANBP9 RAP1GAP2 RAPGEF1 RAPGEFL1 RARA RASA1 RASGRP1 RASSF3 RASSF5 RBL2
RBM24 RBM5 RBP7 RCAN3 RCL1 RDH14 REEP5 RERG REST RET RGL1 RHOBTB2 RHOD RIBC2 RIN2 RIOK1 RIPK4 RITA1 RMND5A RNASEL RND3 RNF14 RNF144B RNF149 RNF169
RNF19A RNF19B RNF214 RNF34 RNF43 ROBO1 RPL38 RPRM RRP1 RRP15 RRS1 RSBN1 RSL1D1 RUBCNL RUNDC1 RUSC2 RWDD2A S100A10 SALL4 SAMD13 SAMD4A SASH1 SAT1 SCAF8 SCARF2
SCCPDH SCD SCHIP1 SCNN1B SCRN1 SCYL3 SDCBP SDF2L1 SDK1 SEC11A SEC23A SELL SEMA3B SEMA3C SEMA3F SERPINA3 SERPINA9 SERPINB1 SERPINE2 SESN1 SESTD1 SETBP1 SGCE SGCG SGK3
SGMS1 SGPL1 SH2B3 SH3BGR SH3BGRL2 SH3BP4 SH3BP5 SH3RF1 SHROOM2 SHTN1 SIAH2 SIDT1 SIGLEC15 SINHCAF SIPA1L2 SLAMF9 SLC11A2 SLC12A8 SLC16A2 SLC17A5 SLC19A1 SLC19A2 SLC1A5 SLC22A4 SLC22A5
SLC25A20 SLC25A24 SLC25A43 SLC25A45 SLC26A11 SLC27A4 SLC27A6 SLC29A1 SLC2A1 SLC2A10 SLC31A2 SLC35A1 SLC35D2 SLC35E1 SLC38A12 SLC39A10 SLC3A2 SLC47A1 SLC7A5 SLC9A2 SLC9A6 SLCO4A1 SLCO5A1 SLX4IP SMAD3
SMAD7 SMAP1 SMCO1 SMG7 SMS SMTNL2 SMURF1 SMYD3 SNAI1 SNAI2 SNAP23 SNAP29 SNHG15 SNHG17 SNX30 SNX7 SNX9 SOX9 SP1 SP110 SPAG1 SPATA7 SPIRE1 SPOP SPP2
SPPL2A SPRY1 SQOR SRGAP1 SRI SRPK2 SRSF5 SSBP2 SSBP3 ST3GAL1 ST8SIA4 STAT1 STAT4 STAU2 STC2 STPG1 STX11 STX16 STX3 STXBP1 STXBP5 SUCLG2 SUDS3 SULT2B1 SUMF1
SUSD1 SUSD6 SYBU SYNGR1 SYT12 SYTL5 TAB2 TAF4B TAFAZZIN TAMALIN TANC2 TANK TARBP1 TBC1D9 TC2N TCAF1 TCAIM TCF7L1 TCF7L2 TEAD3 TESK2 TFAP2A TFF1 TFF3 TGFA
TGFB2 TGFBI TGM2 TH THSD1 TIFA TIMP2 TIPARP TLE1 TM9SF2 TMEM117 TMEM120B TMEM131L TMEM140 TMEM14B TMEM150C TMEM164 TMEM45B TMEM50B TMEM64 TMEM65 TMPRSS3 TMTC2 TNFAIP8 TNFRSF11B
TNFRSF21 TNS3 TOB1 TOM1 TOP2B TOR1AIP1 TOX4 TP53BP2 TP53INP1 TPD52L1 TPK1 TPM4 TPST1 TRAFD1 TRAK2 TRAM2 TRIM16 TRIM24 TRIM25 TRIM37 TRIP4 TRMT10C TRRAP TSC1 TSC22D3
TSKU TSPAN3 TSPAN6 TSPYL4 TTC16 TTC3 TTC7B TTC8 TTLL11 TUBA3D TUBD1 TUFT1 TUSC3 TXNDC16 TXNIP TXNRD1 TYRP1 UBE2E2 UBE2H UBE4B UBL3 UBN1 UBP1 UBR1 UBTD1
UBTD2 UGCG UNG USP3 USP31 USP32 USP40 USP6NL UVRAG VAV2 VEGFC VMP1 VPS54 VRK1 VSTM2L VTCN1 VXN WAC WASHC3 WASHC5 WDFY1 WDR20 WDR43 WDR7 WDR74
WDR81 WDR89 WDSUB1 WEE1 WIPI1 WNT7B WRAP73 WRN WSB2 WWC3 XBP1 XPC XPO7 XRCC2 YAP1 YLPM1 YPEL2 YPEL5 YWHAZ ZBTB4 ZBTB43 ZC3H12A ZC3H7A ZC3HAV1 ZCCHC8
ZDHHC7 ZFAND3 ZFYVE1 ZHX2 ZKSCAN1 ZMYND8 ZNF217 ZNF239 ZNF281 ZNF322P1 ZNF367 ZNF384 ZNF410 ZNF436 ZNF516 ZNF526 ZNF652 ZNF703 ZNF766 ZNF786 ZNFX1 ZNRF3 ZSWIM5 ZYG11B

Chromatin Immunoprecipitation, PMID 15699146 (1):
- KLRC1 (killer cell lectin like receptor C1)

Chromatin Immunoprecipitation, PMID 19340300 (1):
CDKN2A

Chromatin Immunoprecipitation, PMID 19735555 (4):
- GPR162 (G protein-coupled receptor 162)
- NRCAM (neuronal cell adhesion molecule)
- PPIL2 (peptidylprolyl isomerase like 2)
- ZXDC (ZXD family zinc finger C)

Concatenate Chromatin Immunoprecipitation, PMID 19559773 (72):
LINC01879, NETO1, RPS10P2, ITPK1, MSNP1, SPEF2, RPL29P19, WTAP, ATP2B1, EDN1, GCNT4, SERPINF1, ST8SIA6, ATOX1, XKR3, DNAJC17, VGLL4, BPIFB1, LINC01931, RING1, SLC24A3, SEPTIN7, EPHA7, DDX11L2, LRRC61,
PDE7B, SPART, SNAPC1, MYL6P5, WASF1, RHOH, GATA3, LRMDA, PF4, TMPRSS5, ZNF507, PDE3A, MIR663AHG, BLCAP, RTN4IP1, 54030, RBMS1, SLIT2, GRM7, ARNT2, HSPD1, ZW10, LCN8, ABCC2, FNDC3B,
SST, MYH3, APBA1, CTNNA2, HAT1, FAM169BP, EGFR, PDGFRL, CLIC3, PACSIN1, TPTE, IGKV1ORY-1, FBXO11, TLR5, TET2, ANXA2P3, UST, MYRIP, GALNT10, SVIL, ATXN10, RAPGEF3

Electrophoretic Mobility Shift Assay, PMID 11937547 (2):
CD8A CD8B

Electrophoretic Mobility Shift Assay, PMID 15896659 (1):
- PPARG (peroxisome proliferator activated receptor gamma)

Electrophoretic Mobility Shift Assay, PMID 18719603 (1):
CD40LG

Electrophoretic Mobility Shift Assay, PMID 19674970 (1):
- TEK (TEK receptor tyrosine kinase)

Electrophoretic Mobility Shift Assay, PMID 8228802 (1):
- IFNG (interferon gamma)

Electrophoretic Mobility Shift Assay, PMID 8677751 (1):
- EPO (erythropoietin)
